Pathway figure: Mechanism of the NF‐KB signalling pathway in PSCs influencing pancreatic inflammation and fibrosis of CP
Paper: The effects of nuclear factor‐kappa B in pancreatic stellate cells on inflammation and fibrosis of chronic pancreatitis. Nan Wu, et al. J Cell Mol Med. 2021 Feb;25(4):2213-2227. PMC7882951, F7

Caption: The mechanism of the NF‐κB signalling pathway in PSCs influencing pancreatic inflammation and fibrosis of CP
